Pathway: IMP biosynthesis via de novo pathway
Organism: Citrifermentans bemidjiense (strain ATCC BAA-1014 / DSM 16622 / JCM 12645 / Bem) (Geobacter bemidjiensis)

Class: Purine metabolism

Sub-pathway: 5-amino-1-(5-phospho-D-ribosyl)imidazole from N(2)-formyl-N(1)-(5-phospho-D-ribosyl)glycinamide
Step 2 of 2: Phosphoribosylformylglycinamidine cyclo-ligase, gene purM (Gbem_2402), UniProt B5EFU7, EC 6.3.3.1
  2-formamido-N(1)-(5-O-phospho-beta-D-ribosyl)acetamidine + ATP = 5-amino-1-(5-phospho-beta-D-ribosyl)imidazole + ADP + phosphate + H(+) [RHEA:23032]
  Location: Cytoplasm
  Evidence for the pathway: by sequence model

Sub-pathway: 5-amino-1-(5-phospho-D-ribosyl)imidazole-4-carboxamide from 5-amino-1-(5-phospho-D-ribosyl)imidazole-4-carboxylate
Step 1 of 2: Phosphoribosylaminoimidazole-succinocarboxamide synthase, gene purC (Gbem_2511), UniProt B5EGN6, EC 6.3.2.6
  5-amino-1-(5-phospho-D-ribosyl)imidazole-4-carboxylate + L-aspartate + ATP = (2S)-2-[5-amino-1-(5-phospho-beta-D-ribosyl)imidazole-4-carboxamido]succinate + ADP + phosphate + 2 H(+) [RHEA:22628]
  Evidence for the pathway: by sequence model

Sub-pathway: 5-formamido-1-(5-phospho-D-ribosyl)imidazole-4-carboxamide from 5-amino-1-(5-phospho-D-ribosyl)imidazole-4-carboxamide (10-formyl THF route)
Step 1 of 1: Bifunctional purine biosynthesis protein PurH, gene purH (Gbem_3458), UniProt B5EBF9, EC 2.1.2.3, 3.5.4.10
  (6R)-10-formyltetrahydrofolate + 5-amino-1-(5-phospho-beta-D-ribosyl)imidazole-4-carboxamide = 5-formamido-1-(5-phospho-D-ribosyl)imidazole-4-carboxamide + (6S)-5,6,7,8-tetrahydrofolate [RHEA:22192]
  IMP + H2O = 5-formamido-1-(5-phospho-D-ribosyl)imidazole-4-carboxamide [RHEA:18445]
  Evidence for the pathway: by sequence model

Sub-pathway: IMP from 5-formamido-1-(5-phospho-D-ribosyl)imidazole-4-carboxamide
Step 1 of 1: Bifunctional purine biosynthesis protein PurH, gene purH (Gbem_3458), UniProt B5EBF9, EC 2.1.2.3, 3.5.4.10
  (6R)-10-formyltetrahydrofolate + 5-amino-1-(5-phospho-beta-D-ribosyl)imidazole-4-carboxamide = 5-formamido-1-(5-phospho-D-ribosyl)imidazole-4-carboxamide + (6S)-5,6,7,8-tetrahydrofolate [RHEA:22192]
  IMP + H2O = 5-formamido-1-(5-phospho-D-ribosyl)imidazole-4-carboxamide [RHEA:18445]
  Evidence for the pathway: by sequence model
